MNXR198600: reaction in the MetaNetX namespace

Reaction: acetyl-CoA + 2-oxohexanedioic acid + H2O = (R)-(homo)2citrate + CoA
Not balanced or not checked.
Compounds:
- acetyl-CoA (MNXM1104266; chebi:57288), C23H34N7O17P3S, charge -4, SMILES CC(=O)SCCNC(=O)CCNC(=O)[C@H](O)C(C)(C)COP(=O)([O-])OP(=O)([O-])OC[C@H]1O[C@@H](N2C=NC3=C2N=CN=C3N)[C@H](O)[C@@H]1OP(=O)([O-])[O-]
- 2-oxohexanedioic acid (MNXM6073; biggM:ohexa)
- H2O (WATER; mnx:WATER), H2O, charge 0, SMILES [H]O[H]
- (R)-(homo)2citrate (MNXM1369583; biggM:Rh2cit)
- CoA (MNXM727276; chebi:57287), C21H32N7O16P3S, charge -4, SMILES CC(C)(COP(=O)([O-])OP(=O)([O-])OC[C@H]1O[C@@H](N2C=NC3=C2N=CN=C3N)[C@H](O)[C@@H]1OP(=O)([O-])[O-])[C@@H](O)C(=O)NCCC(=O)NCCS

The same reaction in each source database:
- BiGG AKACAL: Coenzyme A + H+ + (R)-(homo)2citrate = Acetyl-CoA + H2O H2O + 2-oxohexanedioic acid
